fenbuconazole
Oncorhynchus mykiss, Comparative Toxicogenomics Database, MeSH C504383

Fenbuconazole results in decreased activity of protein:
- CYP19A1, CYP19A2 (PMID 17081805)
